Indole Phytoalexin Biosynthesis

ModelSEED biochemistry holds 16 reactions in this class.

Broader classes: Phytoalexin Biosynthesis; Secondary Metabolite Biosynthesis

Reactions placed directly in the class:
L-tryptophan,NADPH:oxygen oxidoreductase (N-hydroxylating) (rxn16426): NADPH + O2 + L-Tryptophan => H2O + NADP + N-Hydroxy-L-tryptophan. EC 1.14.13.125
N-hydroxy-L-tryptophan,NADPH:oxygen oxidoreductase (N-hydroxylating) (rxn16427): NADPH + O2 + H+ + N-Hydroxy-L-tryptophan => H2O + NADP + N,N-Dihydroxy-L-tryptophan. EC 1.14.13.125
R09585 (rxn16428): H+ + N,N-Dihydroxy-L-tryptophan => H2O + CO2 + 3-Indoleacetaldoxime. EC 1.14.13.125
unnamed reaction (rxn45090): O2 + 3-Indoleacetaldoxime + Reduced flavin <=> 3 H2O + H+ + Flavin + dehydro(indole-3-yl)acetonitrile. EC 1.14.14.M36
unnamed reaction (rxn47198): GSH + dehydro(indole-3-yl)acetonitrile => 2-amino-4-({1-[(carboxymethyl)carbamoyl]-2-{[cyano(1H-indol-3-yl)methyl]sulfanyl}ethyl}carbamoyl)butanoic acid
unnamed reaction (rxn45964): H2O + 2-amino-4-({1-[(carboxymethyl)carbamoyl]-2-{[cyano(1H-indol-3-yl)methyl]sulfanyl}ethyl}carbamoyl)butanoic acid <=> L-Glutamate + 2-amino-4-[(1-carboxy-2-{[cyano(1H-indol-3-yl)methyl]sulfanyl}ethyl)carbamoyl]butanoic acid. dG'0 -3.6 +/- 0.7 kcal/mol (eQuilibrator)
RXN-11664.c (rxn22034): Glycine + 2-amino-4-[(1-carboxy-2-{[cyano(1H-indol-3-yl)methyl]sulfanyl}ethyl)carbamoyl]butanoic acid => H2O + 2-amino-4-({1-[(carboxymethyl)carbamoyl]-2-{[cyano(1H-indol-3-yl)methyl]sulfanyl}ethyl}carbamoyl)butanoic acid
RXN-11663.c (rxn22033): GSH + 3-Indoleacetonitrile <=> 2 H+ + 2-amino-4-({1-[(carboxymethyl)carbamoyl]-2-{[cyano(1H-indol-3-yl)methyl]sulfanyl}ethyl}carbamoyl)butanoic acid. dG'0 -3.4 +/- 0.7 kcal/mol (eQuilibrator)
tryptophan N-hydroxylase (rxn46851): O2 + L-Tryptophan + Reduced flavin <=> H2O + 2 H+ + Flavin + N-Hydroxy-L-tryptophan
tryptophan N-hydroxylase (rxn40526): O2 + N-Hydroxy-L-tryptophan + Reduced flavin <=> H2O + H+ + Flavin + N,N-Dihydroxy-L-tryptophan
RXN-11665.c (rxn22035): H2O + 2-amino-4-[(1-carboxy-2-{[cyano(1H-indol-3-yl)methyl]sulfanyl}ethyl)carbamoyl]butanoic acid => L-Glutamate + 2-amino-3-{[cyano(1H-indol-3-yl)methyl]sulfanyl}propanoic acid
RXN-11666.c (rxn22036): NADPH + 2-amino-3-{[cyano(1H-indol-3-yl)methyl]sulfanyl}propanoic acid => NADP + 4 H+ + HCN + 2-(indole-3-yl)-4,5-dihydro-1,3-thiazole-4-carboxylic acid
RXN-8275.c (rxn24742): 2-(indole-3-yl)-4,5-dihydro-1,3-thiazole-4-carboxylic acid => CO2 + H+ + 3-thiazol-2'-yl-indole
unnamed reaction (rxn41616): O2 + Reduced flavin + 2-amino-3-{[cyano(1H-indol-3-yl)methyl]sulfanyl}propanoic acid <=> 2 H2O + 2 H+ + HCN + Flavin + 2-(indole-3-yl)-4,5-dihydro-1,3-thiazole-4-carboxylic acid
unnamed reaction (rxn46295): O2 + Reduced flavin + 2-(indole-3-yl)-4,5-dihydro-1,3-thiazole-4-carboxylic acid <=> 2 H2O + CO2 + Flavin + 3-thiazol-2'-yl-indole
unnamed reaction (rxn43604): H2O + 2-amino-4-[(1-carboxy-2-{[cyano(1H-indol-3-yl)methyl]sulfanyl}ethyl)carbamoyl]butanoic acid <=> Glycine + 2-amino-3-{[cyano(1H-indol-3-yl)methyl]sulfanyl}propanoic acid. dG'0 -2.4 +/- 0.6 kcal/mol (eQuilibrator)